NOVA1 (neuro-oncological ventral antigen 1)
Signalling relations curated in SPIKE. Organism: Homo sapiens.

- Interacts with: PCBP3 (IP) [PMID 16713569]; SMARCC2 (IP) [PMID 16169070, 16713569]; PCBP1 (IP) [PMID 16713569]